A biochemical reaction

[Equation]
3-Sulfomuconate <=> 4-Sulfolactone

[Compounds]
* 3-Sulfomuconate (C06675, C6H6O7S)
* 4-Sulfolactone (C06676, C6H6O7S)

[Substrate-product pairs]
* 3-Sulfomuconate / 4-Sulfolactone (RC01359)

[Pathways]
* Aminobenzoate degradation (map00627)
* Microbial metabolism in diverse environments (map01120)

The reaction described above: 4-sulfolactone lyase
KEGG reaction R05394

[Enzymes]
* (EC 5.5.1.-)
